# Flavonol 3-O-[alpha-L-rhamnosyl-(1->6)-beta-D-glucoside]
KEGG compound C04194
Also called: Flavonol 3-O-rutinoside

## Properties
* Formula: C27H30O12
* Exact mass: 546.1737
* Mol weight: 546.52

## Reactions
* UDP-L-rhamnose + Flavonol 3-O-beta-D-glucoside <=> UDP + Flavonol 3-O-[alpha-L-rhamnosyl-(1->6)-beta-D-glucoside] (R03880, EC 2.4.1.159)

## Classification
* Glycosides > O-glycosides > Flavonoid glycosides > Flavones and flavonols

## Comment
* Generic compound in reaction hierarchy

## Cross-references
* PubChem: 6867
* ChEBI: 17952
* NIKKAJI: J2.747.579E
